cyfluthrin
Aedes aegypti, Comparative Toxicogenomics Database, MeSH C052570

Interactions in context:
- PARA protein affects the susceptibility to cyfluthrin (PMID 29064635)

Effects on cell and tissue processes:
- [Piperonyl Butoxide results in increased response to insecticide] which results in increased susceptibility to cyfluthrin, in Body Regions (PMID 28742096)
